Compound: Mepenzolate
KEGG compound C07818

[Properties]
  Formula: C21H26NO3
  Exact mass: 340.1913
  Mol weight: 340.436

[Classification]
  Anatomical Therapeutic Chemical (ATC) classification > A ALIMENTARY TRACT AND METABOLISM > A03 DRUGS FOR FUNCTIONAL GASTROINTESTINAL DISORDERS > A03A DRUGS FOR FUNCTIONAL GASTROINTESTINAL DISORDERS > A03AB Synthetic anticholinergics, quaternary ammonium compounds > A03AB12 Mepenzolate
  Drug groups > Neuropsychiatric agent > DG01491  Muscarinic cholinergic receptor antagonist > DG00040  Mepenzolate

[Comment]
  ATC code: A03AB12
  Drug group: DG00040

[Cross-references]
  CAS: 25990-43-6
  PubChem: 10020
  ChEBI: 6752
  NIKKAJI: J21.250D
